Cnih2 (MGI:MGI:1277225)
GO-CAM causal activity model. Organism: Mus musculus.

Annotated activities:
- Cnih2 has channel regulator activity [GO_REF:0000008]
- Cnih2 acts causally upstream of or within regulation of membrane potential [GO_REF:0000008]
- Cnih2 acts causally upstream of or within synaptic transmission, glutamatergic [GO_REF:0000008]
- Cnih2 acts causally upstream of or within localization within membrane [GO_REF:0000008]
Other statements:
- Cnih2 (part of AMPA glutamate receptor complex) [GO_REF:0000008]